eosinophil cationic protein
KEGG ortholog K10787
Symbol: RNASE3, ECP
EC: 3.1.27.-

[Pathways]
- Asthma (map05310)

[Functional classification]
- KEGG Orthology (KO) > Brite Hierarchies > Protein families: genetic information processing > Messenger RNA biogenesis
- Messenger RNA biogenesis > Eukaryotic type > mRNA degradation factors > Other degradation factors > RNases

[Genes in model organisms]
- Homo sapiens (human): RNASE3
- Rattus norvegicus (rat): 100361866, Rnase3

[References]
- Rosenberg HF. RNase A ribonucleases and host defense: an evolving story. J Leukoc Biol 83:1079-87 (2008) doi:10.1189/jlb.1107725
- Torrent M et al. Bactericidal and membrane disruption activities of the eosinophil cationic protein are largely retained in an N-terminal fragment. Biochem J 421:425-34 (2009) doi:10.1042/BJ20082330
